# Ribosomal protein S6 kinase beta-1 (gene RPS6KB1, UniProt P23443, HMDBP01426, locus 17q23.1); also called 70 kDa ribosomal protein S6 kinase 1, P70S6K1, Ribosomal protein S6 kinase I, S6K-beta-1, S6K1, Serine/threonine-protein kinase 14A, p70 S6 kinase alpha, p70 S6K-alpha, p70 S6KA, p70 ribosomal S6 kinase alpha, p70-S6K 1

Organism: Homo sapiens
Type: enzyme
EC: 2.7.11.1
Location: Isoform Alpha II:Cytoplasm
General function: Involved in protein serine/threonine kinase activity
Specific function: Acts to integrate nutrient and growth factor signals in regulation of protein synthesis, cell proliferation, cell growth, cell cycle progression and cell survival. Downstream effector of the mTOR signaling pathway. Phosphorylates specifically ribosomal protein S6 in response to insulin or several classes of mitogens. During translation initiation, the inactive form associatess with the eIF-3 complex under conditions of nutrient depletion. Mitogenic stimulation leads to phosphorylation and dissociation from the eIF-3 complex and the free activated form can phosphorylate other translational targets including EIF4B. Promotes protein synthesis by phosphorylating PDCD4 at 'Ser-67' and targeting it for degradation. Phosphorylates RICTOR leading to regulation of mammalian target of rapamycin complex 2 (mTORC2) signaling; probably phosphorylates RICTOR at 'Thr-1135'. Phosphorylates IRS1 at multiple serine residues coupled with insulin resistance; probably phosphorylates IRS1 at 'Ser-270'. Required for TNF-alpha induced IRS-1 degradation. Phosphorylates EEF2K in response to IGF1 and inhibits EEF2K activity. Phosphorylates BAD at 'Ser-99' in response to IGF1 leading to BAD inactivation and inhibition of BAD-induced apoptosis. Phosphorylates mitochondrial RMP leading to dissociation of a RMP:PPP1CC complex; probably phosphorylates RMP at 'Ser-99'. The free mitochondrial PPP1CC can dephosphorylate RPS6KB1 at Thr-412 which is proposed to be a negative feed back mechanism for the RPS6KB1 antiapoptotic function. Phosphorylates GSK3B at 'Ser-9' under conditions leading to loss of the TSC1-TSC2 complex. Phosphorylates POLDIP3
Domains: Pkinase (PF00069), Pkinase_C (PF00433)

## Pathways
Bafetinib Inhibition of BCR-ABL (SMP31699); BCR-ABL Action in CML Pathogenesis (SMP31692); Bosutinib Inhibition of BCR-ABL (SMP31698); Dasatinib Inhibition of BCR-ABL (SMP31696); Imatinib Inhibition of BCR-ABL (SMP31694); Leucine Stimulation on Insulin Signaling (SMP00682); Nilotinib Inhibition of BCR-ABL (SMP31697); Ponatinib Inhibition of BCR-ABL (SMP31700)

## Associated metabolites
Adenosine triphosphate; ADP

## Gene Ontology
Function: protein serine/threonine kinase activity; protein kinase activity; binding; catalytic activity; transferase activity; transferase activity, transferring phosphorus-containing groups; kinase activity; nucleoside binding; purine nucleoside binding; adenyl nucleotide binding; adenyl ribonucleotide binding; atp binding
Process: phosphate metabolic process; metabolic process; phosphorus metabolic process; protein amino acid phosphorylation; signal transduction; biological regulation; regulation of biological process; cellular metabolic process; phosphorylation; regulation of cellular process

## References
PMID 19608861, PMID 18669648, PMID 19690332, PMID 17081983, PMID 16964243, PMID 16959974, PMID 17344846, PMID 1922062, PMID 9804755, PMID 9445476, PMID 11500364, PMID 12150926, PMID 12801526, PMID 15341740, PMID 15071500, PMID 14673156, PMID 16286006, PMID 17052453, PMID 17053147, PMID 17446865, PMID 17936702, PMID 18925875, PMID 18952604, PMID 19085255, PMID 19570988, PMID 19720745, PMID 19995915, PMID 19935711, PMID 19864428